TEAD1 promotes the fibroblast-to-myofibroblast transition during TAC or Ang-II-induced pathological cardiac remodelling through the Wnt signalling pathway
TEA domain transcription factor 1 (TEAD1) induces cardiac fibroblasts cells remodeling through BRD4/Wnt4 pathway. Shuai Song, et al. Signal Transduct Target Ther. 2024;9(NA). PMC10876703, F7

TEAD1 promotes the fibroblast-to-myofibroblast transition during TAC or Ang-II-induced pathological cardiac remodelling through the Wnt signalling pathway. TAC or Ang II stimulation induces TEAD1 expression, which binds to the promoter of Wnt4 to promote its expression through interaction with BRD4. The overexpressed Wnt4 enhances the nuclear translocation of β-catenin, thus activating the canonical Wnt signalling pathway to promote the fibroblast-to-myofibroblast transition. This figure was drawn by using pictures from Servier Medical Art (https://smart.servier.com/). Servier Medical Art by Servier is licensed under a Creative Commons Attribution 3.0 Unported License (https://creativecommons.org/licenses/by/3.0/)

Possible Homo sapiens genes, matched automatically to the figure's text: TEAD1, BRD4, WNT4, CTNNB1
